MNXR133796: alcohol dehydrogenase

Reaction: NADH (MNXM10) + all-trans-3,4-didehydroretinal (MNXM738227) = 3,4-Didehydroretinol (MNXM731527) + NAD(+) (MNXM8)
Not balanced or not checked.
Compounds:
- NADH (MNXM10; chebi:57945), C21H27N7O14P2, charge -2, SMILES NC(=O)C1=CN([C@@H]2O[C@H](COP(=O)([O-])OP(=O)([O-])OC[C@H]3O[C@@H](N4C=NC5=C4N=CN=C5N)[C@H](O)[C@@H]3O)[C@@H](O)[C@H]2O)C=CC1
- all-trans-3,4-didehydroretinal (MNXM738227; chebi:28537), C20H26O, charge 0, SMILES CC1=C(/C=C/C(C)=C/C=C/C(C)=C/C=O)C(C)(C)CC=C1
- 3,4-Didehydroretinol (MNXM731527; sabiorkM:23391)
- NAD(+) (MNXM8; chebi:57540), C21H26N7O14P2, charge -1, SMILES NC(=O)C1=CC=C[N+]([C@@H]2O[C@H](COP(=O)([O-])OP(=O)([O-])OC[C@H]3O[C@@H](N4C=NC5=C4N=CN=C5N)[C@H](O)[C@@H]3O)[C@@H](O)[C@H]2O)=C1
EC numbers: 1.1.1.1 (alcohol dehydrogenase)

The same reaction in each source database:
- SABIO-RK 9557: NADH + H+ + all-trans-Dehydroretinal = NAD+ + 3,4-Didehydroretinol
